# 1-pyrroline-5-carboxylate dehydrogenase
KEGG ortholog K00294
EC: 1.2.1.88

[Reactions catalysed]
L-Glutamate 5-semialdehyde + NAD+ + H2O <=> L-Glutamate + NADH + H+ (R00245)
(S)-1-Pyrroline-5-carboxylate + NAD+ + 2 H2O <=> L-Glutamate + NADH + H+ (R00707)
(S)-1-Pyrroline-5-carboxylate + NADP+ + 2 H2O <=> L-Glutamate + NADPH + H+ (R00708)
L-1-Pyrroline-3-hydroxy-5-carboxylate + NAD+ + 2 H2O <=> L-erythro-4-Hydroxyglutamate + NADH + H+ (R04444)
L-1-Pyrroline-3-hydroxy-5-carboxylate + NADP+ + 2 H2O <=> L-erythro-4-Hydroxyglutamate + NADPH + H+ (R04445)
L-erythro-4-Hydroxyglutamate + NADH + H+ <=> L-4-Hydroxyglutamate semialdehyde + NAD+ + H2O (R05051)
L-Glutamate 5-semialdehyde + NADP+ + H2O <=> L-Glutamate + NADPH + H+ (R13148)

[Pathways]
Alanine, aspartate and glutamate metabolism (map00250)
Arginine and proline metabolism (map00330)
Metabolic pathways (map01100)

[Modules]
Proline degradation, proline => glutamate (M00970)

[Diseases]
Hyperprolinemia (H00190)

[Functional classification]
Enzymes > 1. Oxidoreductases > 1.2  Acting on the aldehyde or oxo group of donors > 1.2.1  With NAD+ or NADP+ as acceptor > 1.2.1.88  L-glutamate gamma-semialdehyde dehydrogenase

[Genes in model organisms]
Homo sapiens (human): ALDH4A1
Mus musculus (house mouse): Aldh4a1
Drosophila melanogaster (fruit fly): CG6661, P5CDh1
Caenorhabditis elegans (nematode): alh-6
Saccharomyces cerevisiae (budding yeast): PUT2
Arabidopsis thaliana (thale cress): ALDH12A1
Bacillus subtilis subsp. subtilis 168: ycgN, rocA
Rattus norvegicus (rat): Aldh4a1
Danio rerio (zebrafish): aldh4a1
Schizosaccharomyces pombe (fission yeast): put2
Oryza sativa japonica (Japanese rice): 9269289
Mycobacterium tuberculosis H37Rv: rocA

[Cross-references]
COG: COG1012
GO: 0003842

[References]
Hu CA et al. Cloning, characterization, and expression of cDNAs encoding human delta 1-pyrroline-5-carboxylate dehydrogenase. J Biol Chem 271:9795-800 (1996) PMID:8621661
